A pathway curated in 5 organisms.

Members:
- Vanillate O-demethylase oxidoreductase (EC 1.14.13.-), 5 proteins
- Vanillate O-demethylase oxygenase subunit (EC 1.14.13.82), 3 proteins: vanillate + NADH + O2 + H(+) = 3,4-dihydroxybenzoate + formaldehyde + NAD(+) + H2O

Pathway: vanillyl-alcohol degradation (xenobiotic degradation).
